One subsystem of iEC1364_W, a genome-scale metabolic model of Escherichia coli W: 227 reactions and 179 genes (part 1 of 2).
The model file names no subsystems; reactions are grouped by the subsystem or pathway that their identifiers have in BiGG, VMH, KEGG or MetaCyc, so a group may be only a fragment of its pathway.

1. Acyl-carrier protein synthase, EC 2.7.8.7
   Apoprotein + CoA → Acyl carrier protein + H+ + Adenosine 3',5'-bisphosphate  (cytosol)
   Genes: acpT or acpS

2. 4-amino-4-deoxychorismate synthase, EC 2.6.1.85
   Chorismate + L-Glutamine → 4-amino-4-deoxychorismate + L-Glutamate  (cytosol)
   Genes: pabA and pabB

3. 4-aminobenzoate synthase, EC 4.1.3.38
   4-amino-4-deoxychorismate → 4-Aminobenzoate + H+ + Pyruvate  (cytosol)
   Genes: pabC

4. Dihydropteroate synthase, EC 2.5.1.15
   4-Aminobenzoate + 6-hydroxymethyl-dihydropterin pyrophosphate → Dihydropteroate + Diphosphate  (cytosol)
   Genes: folP

5. Dihydrofolate synthase, EC 6.3.2.12, 6.3.2.17
   ATP + Dihydropteroate + L-Glutamate → ADP + 7,8-Dihydrofolate + H+ + Phosphate  (cytosol)
   Genes: folC

6. Dihydrofolate reductase, EC 1.5.1.3
   7,8-Dihydrofolate + H+ + NADPH ⇌ NADP+ + 5,6,7,8-Tetrahydrofolate  (cytosol)
   Genes: folM or folA

7. 1-deoxy-D-xylulose 5-phosphate synthase, EC 2.2.1.7
   Glyceraldehyde 3-phosphate + H+ + Pyruvate → CO2 + 1-deoxy-D-xylulose 5-phosphate  (cytosol)
   Genes: dxs

8. 1-deoxy-D-xylulose reductoisomerase, EC 1.1.1.267
   1-deoxy-D-xylulose 5-phosphate + H+ + NADPH → 2-C-methyl-D-erythritol 4-phosphate + NADP+  (cytosol)
   Genes: dxr

9. 2-C-methyl-D-erythritol 4-phosphate cytidylyltransferase, EC 2.7.7.60
   2-C-methyl-D-erythritol 4-phosphate + CTP + H+ → 4-(cytidine 5'-diphospho)-2-C-methyl-D-erythritol + Diphosphate  (cytosol)
   Genes: ispD

10. 4-(cytidine 5'-diphospho)-2-C-methyl-D-erythritol kinase, EC 2.7.1.148
   4-(cytidine 5'-diphospho)-2-C-methyl-D-erythritol + ATP → 2-phospho-4-(cytidine 5'-diphospho)-2-C-methyl-D-erythritol + ADP + H+  (cytosol)
   Genes: ispE

11. 2-C-methyl-D-erythritol 2,4-cyclodiphosphate synthase, EC 4.6.1.12
   2-phospho-4-(cytidine 5'-diphospho)-2-C-methyl-D-erythritol → 2-C-methyl-D-erythritol 2,4-cyclodiphosphate + CMP  (cytosol)
   Genes: ispF

12. 2C-methyl-D-erythritol 2,4 cyclodiphosphate dehydratase
   2-C-methyl-D-erythritol 2,4-cyclodiphosphate + 2 Flavodoxin reduced + H+ → 2 Flavodoxin semi oxidized + 1-hydroxy-2-methyl-2-(E)-butenyl 4-diphosphate + H2O  (cytosol)
   Genes: (fldB and ispG) or (fldA and ispG)

13. 1-hydroxy-2-methyl-2-(E)-butenyl 4-diphosphate reductase (dmpp), EC 1.17.1.2
   1-hydroxy-2-methyl-2-(E)-butenyl 4-diphosphate + H+ + NADH → Dimethylallyl diphosphate + H2O + NAD+  (cytosol)
   Genes: ispH

14. Dimethylallyltranstransferase, EC 2.5.1.1
   Dimethylallyl diphosphate + Isopentenyl diphosphate → Geranyl diphosphate + Diphosphate  (cytosol)
   Genes: ispA

15. Geranyltranstransferase, EC 2.5.1.10
   Geranyl diphosphate + Isopentenyl diphosphate → Farnesyl diphosphate + Diphosphate  (cytosol)
   Genes: ispA

16. Heme O synthase, EC 2.5.1.-
   Farnesyl diphosphate + H2O + Protoheme → Heme O + Diphosphate  (cytosol)
   Genes: cyoE

17. Octaprenyl pyrophosphate synthase, EC 2.5.1.90
   Farnesyl diphosphate + 5 Isopentenyl diphosphate → All-trans-Octaprenyl diphosphate + 5 Diphosphate  (cytosol)
   Genes: ispB

18. 1,4-dihydroxy-2-naphthoate octaprenyltransferase, EC 2.5.1.74
   1,4-Dihydroxy-2-naphthoate + H+ + All-trans-Octaprenyl diphosphate → 2-Demethylmenaquinol 8 + CO2 + Diphosphate  (cytosol)
   Genes: menA

19. S-adenosylmethione:2-demthylmenaquinole methyltransferase (menaquinone 8), EC 2.1.1.163
   2-Demethylmenaquinol 8 + S-Adenosyl-L-methionine → S-Adenosyl-L-homocysteine + H+ + Menaquinol 8  (cytosol)
   Genes: ubiE

20. Hydroxybenzoate octaprenyltransferase, EC 2.5.1.39
   4-Hydroxybenzoate + All-trans-Octaprenyl diphosphate → 3-Octaprenyl-4-hydroxybenzoate + Diphosphate  (cytosol)
   Genes: ubiA

21. Octaprenyl-hydroxybenzoate decarboxylase, EC 4.1.1.98
   3-Octaprenyl-4-hydroxybenzoate + H+ → 2-Octaprenylphenol + CO2  (cytosol)
   Genes: ubiD and ubiX

22. 2-Octaprenylphenol hydroxylase
   2-Octaprenylphenol + 0.5 O2 → 2-Octaprenyl-6-hydroxyphenol  (cytosol)
   Genes: ubiB

23. 2-octaprenyl-6-hydroxyphenol methylase, EC 2.1.1.222
   2-Octaprenyl-6-hydroxyphenol + S-Adenosyl-L-methionine → 2-Octaprenyl-6-methoxyphenol + S-Adenosyl-L-homocysteine + H+  (cytosol)
   Genes: ubiG

24. 2-octaprenyl-6-methoxyphenol hydroxylase
   2-Octaprenyl-6-methoxyphenol + 0.5 O2 → 2-Octaprenyl-6-methoxy-1,4-benzoquinol  (cytosol)
   Genes: ubiH

25. 2-Octaprenyl-6-methoxy-benzoquinol methylase, EC 2.1.1.201
   2-Octaprenyl-6-methoxy-1,4-benzoquinol + S-Adenosyl-L-methionine → 2-Octaprenyl-3-methyl-6-methoxy- 1,4-benzoquinol + S-Adenosyl-L-homocysteine + H+  (cytosol)
   Genes: ubiE

26. 2-Octaprenyl-3-methyl-6-methoxy-1,4-benzoquinol hydroxylase
   2-Octaprenyl-3-methyl-6-methoxy- 1,4-benzoquinol + 0.5 O2 → 2-Octaprenyl-3-methyl-5-hydroxy-6-methoxy-1,4-benzoquinol  (cytosol)
   Genes: ubiF

27. 3-Dimethylubiquinonol 3-methyltransferase, EC 2.1.1.64
   2-Octaprenyl-3-methyl-5-hydroxy-6-methoxy-1,4-benzoquinol + S-Adenosyl-L-methionine → S-Adenosyl-L-homocysteine + H+ + Ubiquinol-8  (cytosol)
   Genes: ubiG

28. 2-Octaprenyl-3-methyl-6-methoxy-1,4-benzoquinol hydroxylase (anaerobic)
   2-Octaprenyl-3-methyl-6-methoxy- 1,4-benzoquinol + 2 ATP + 3 H2O + NAD+ → 2-Octaprenyl-3-methyl-5-hydroxy-6-methoxy-1,4-benzoquinol + 2 ADP + 3 H+ + NADH + 2 Phosphate  (cytosol)

29. 2-octaprenyl-6-methoxyphenol hydroxylase (anaerobic)
   2-Octaprenyl-6-methoxyphenol + 2 ATP + 3 H2O + NAD+ → 2-Octaprenyl-6-methoxy-1,4-benzoquinol + 2 ADP + 3 H+ + NADH + 2 Phosphate  (cytosol)

30. 2-Octaprenylphenol hydroxylase (anaerobic)
   2-Octaprenylphenol + 2 ATP + 3 H2O + NAD+ → 2-Octaprenyl-6-hydroxyphenol + 2 ADP + 3 H+ + NADH + 2 Phosphate  (cytosol)

31. Undecaprenyl diphosphate synthase, EC 2.5.1.31
   Farnesyl diphosphate + 8 Isopentenyl diphosphate → 8 Diphosphate + Undecaprenyl diphosphate  (cytosol)
   Genes: uppS

32. Isopentenyl-diphosphate D-isomerase, EC 5.3.3.2
   Isopentenyl diphosphate ⇌ Dimethylallyl diphosphate  (cytosol)
   Genes: idi

33. 1-hydroxy-2-methyl-2-(E)-butenyl 4-diphosphate reductase (ipdp), EC 1.17.1.2
   1-hydroxy-2-methyl-2-(E)-butenyl 4-diphosphate + H+ + NADH → H2O + Isopentenyl diphosphate + NAD+  (cytosol)
   Genes: ispH

34. 2C-methyl-D-erythritol 2,4 cyclodiphosphate dehydratase
   2-C-methyl-D-erythritol 2,4-cyclodiphosphate + NADH → 1-hydroxy-2-methyl-2-(E)-butenyl 4-diphosphate + H2O + NAD+  (cytosol)
   Genes: ispG

35. Pyridoxine 5'-phosphate synthase
   1-deoxy-D-xylulose 5-phosphate + NAD+ + O-Phospho-4-hydroxy-L-threonine → CO2 + 2 H2O + H+ + NADH + Pyridoxine 5'-phosphate + Phosphate  (cytosol)
   Genes: pdxA and pdxJ

36. Pyridoxine 5'-phosphate oxidase (anaerboic
   NAD+ + Pyridoxine 5'-phosphate → H+ + NADH + Pyridoxal 5'-phosphate  (cytosol)

37. D-alanine transaminase
   D-Alanine + Pyridoxal 5'-phosphate → Pyridoxamine 5'-phosphate + Pyruvate  (cytosol)
   Genes: glyA or ltaE

38. Hypothetical enyme, EC 3.1.3.74
   H2O + Pyridoxamine 5'-phosphate → Phosphate + Pyridoxamine  (cytosol)

39. Pyridoxamine kinase, EC 2.7.1.35
   ATP + Pyridoxamine → ADP + H+ + Pyridoxamine 5'-phosphate  (cytosol)
   Genes: pdxK

40. Pyridoxamine 5'-phosphate oxidase, EC 1.4.3.5
   H2O + O2 + Pyridoxamine 5'-phosphate → Hydrogen peroxide + Ammonium + Pyridoxal 5'-phosphate  (cytosol)
   Genes: pdxH

41. Alanine transaminase
   L-Alanine + Pyridoxal 5'-phosphate → Pyridoxamine 5'-phosphate + Pyruvate  (cytosol)
   Genes: ltaE or glyA

42. Pyridoxal 5-phosphate phosphatase, EC 3.1.3.74
   H2O + Pyridoxal 5'-phosphate → Phosphate + Pyridoxal  (cytosol)
   Genes: cof or yigL or ybhA

43. Pyridoxal kinase, EC 2.7.1.35
   ATP + Pyridoxal → ADP + H+ + Pyridoxal 5'-phosphate  (cytosol)
   Genes: pdxY or pdxK

44. Pyridoxine 5'-phosphate oxidase, EC 1.4.3.5
   O2 + Pyridoxine 5'-phosphate → Hydrogen peroxide + Pyridoxal 5'-phosphate  (cytosol)
   Genes: pdxH

45. Pyridoxine 5-phosphate phosphatase, EC 3.1.3.74
   H2O + Pyridoxine 5'-phosphate → Phosphate + Pyridoxine  (cytosol)
   Genes: ybhA

46. Pyridoxine kinase, EC 2.7.1.35
   ATP + Pyridoxine → ADP + H+ + Pyridoxine 5'-phosphate  (cytosol)
   Genes: pdxK

47. Thiazole phosphate synthesis
   ATP + Dehydroglycine + 1-deoxy-D-xylulose 5-phosphate + H+ + IscS with bound sulfur + NADPH → 4-Methyl-5-(2-phosphoethyl)-thiazole + AMP + CO2 + 2 H2O + IscS sulfur acceptor protein + NADP+ + Diphosphate  (cytosol)
   Genes: iscC and thiF and thiH and thiI and thiS

48. Thiamine-phosphate diphosphorylase, EC 2.5.1.3
   2-Methyl-4-amino-5-hydroxymethylpyrimidine diphosphate + 4-Methyl-5-(2-phosphoethyl)-thiazole + H+ → Diphosphate + Thiamin monophosphate  (cytosol)
   Genes: thiE

49. Thiamine-phosphate kinase, EC 2.7.4.16
   ATP + Thiamin monophosphate → ADP + Thiamine diphosphate  (cytosol)
   Genes: thiL

50. Thiamin pyrophosphatase, EC 3.6.1.-, 3.6.1.15
   H2O + Thiamine diphosphate → H+ + Phosphate + Thiamin monophosphate  (cytosol)
   Genes: nudJ

51. 2-oxoglutarate decarboxylase, EC 4.1.1.71
   2-Oxoglutarate + H+ + Thiamine diphosphate → CO2 + Succinate semialdehyde-thiamin diphosphate anion  (cytosol)
   Genes: menD

52. 2-succinyl-6-hydroxy-2,4-cyclohexadiene 1-carboxylate synthase
   Isochorismate + Succinate semialdehyde-thiamin diphosphate anion → 2-Succinyl-6-hydroxy-2,4-cyclohexadiene-1-carboxylate + Pyruvate + Thiamine diphosphate  (cytosol)
   Genes: menD

53. O-succinylbenzoate-CoA synthase, EC 4.2.1.113
   2-Succinyl-6-hydroxy-2,4-cyclohexadiene-1-carboxylate → H2O + O-Succinylbenzoate  (cytosol)
   Genes: menC

54. O-succinylbenzoate-CoA ligase, EC 6.2.1.26
   ATP + CoA + O-Succinylbenzoate → AMP + Diphosphate + O-Succinylbenzoyl-CoA  (cytosol)
   Genes: menE

55. 1,4-dihydroxy-2-napthoyl-CoA synthase
   H+ + O-Succinylbenzoyl-CoA → 1,4-dihydroxy-2-napthoyl-CoA + H2O  (cytosol)
   Genes: menB

56. 1,4-dihydroxy-2-napthoyl-CoA thioesterase
   1,4-dihydroxy-2-napthoyl-CoA + H2O → CoA + 1,4-Dihydroxy-2-naphthoate + H+  (cytosol)
   Genes: ybgC

57. Naphthoate synthase, EC 4.1.3.36
   O-Succinylbenzoyl-CoA → CoA + 1,4-Dihydroxy-2-naphthoate  (cytosol)
   Genes: menB

58. ThDP adenylyl transferase, EC 2.7.7
   ADP + H+ + Thiamine diphosphate → Adenosine thiamine triphosphate + Phosphate  (cytosol)

59. ISC Cysteine desulfuration
   L-Cysteine + IscS sulfur acceptor protein → L-Alanine + IscS with bound sulfur  (cytosol)
   Genes: iscC

60. 8-amino-7-oxononanoate synthase, EC 2.3.1.47
   L-Alanine + Pimeloyl-[acyl-carrier protein] → 8-Amino-7-oxononanoate + Acyl carrier protein + CO2  (cytosol)
   Genes: bioF

61. Adenosylmethionine-8-amino-7-oxononanoate transaminase, EC 2.6.1.62
   8-Amino-7-oxononanoate + S-Adenosyl-L-methionine ⇌ S-Adenosyl-4-methylthio-2-oxobutanoate + 7,8-Diaminononanoate  (cytosol)
   Genes: bioA

62. Dethiobiotin synthase, EC 6.3.3.3
   ATP + CO2 + 7,8-Diaminononanoate → ADP + Dethiobiotin + 3 H+ + Phosphate  (cytosol)
   Genes: bioD

63. Biotin synthase
   [2Fe-2S] iron-sulfur cluster + S-Adenosyl-L-methionine + Dethiobiotin → [2Fe-1S] desulfurated iron-sulfur cluster + Biotin + 5'-Deoxyadenosine + H+ + L-Methionine  (cytosol)
   Genes: bioB

64. ISC [2Fe-2S] regeneration
   [2Fe-1S] desulfurated iron-sulfur cluster + IscS with bound sulfur + IscU scaffold protein → 4 H+ + IscS sulfur acceptor protein + IscU with bound [2Fe-2S] cluster  (cytosol)
   Genes: iscC and iscU

65. ISC [2Fe-2S] Synthesis II
   FADH2 + 2 Fe2+ + 2 IscS with bound sulfur + IscU with bound [2Fe-2S] cluster → FAD + 6 H+ + 2 IscS sulfur acceptor protein + IscU with two bound [2Fe-2S] clusters  (cytosol)
   Genes: cyaY and iscC and iscU

66. ISC [4Fe-4S] Reduction
   FADH2 + 2 H+ + IscU with two bound [2Fe-2S] clusters → FAD + IscU with bound [4Fe-4S] cluster  (cytosol)
   Genes: iscU

67. ISC [4Fe-4S] Transfer
   4 H+ + IscU with bound [4Fe-4S] cluster → [4Fe-4S] iron-sulfur cluster + IscU scaffold protein  (cytosol)
   Genes: iscA and iscU

68. Iron-sulfur cluster damage (peroxide, spontaneous)
   2 [4Fe-4S] iron-sulfur cluster + Hydrogen peroxide + 2 H+ → 2 [3Fe-4S] damaged iron-sulfur cluster + 2 Iron (Fe3+) + 2 H2O  (cytosol)
   Genes: none (spontaneous)

69. Iron-sulfur cluster repair
   [3Fe-4S] damaged iron-sulfur cluster + Fe2+ → [4Fe-4S] iron-sulfur cluster  (cytosol)
   Genes: ytfE

70. Iron-sulfur cluster damage (nitrous oxide, spontaneous)
   2 [4Fe-4S] iron-sulfur cluster + 2 H+ + 2 Nitric oxide → 2 [3Fe-4S] damaged iron-sulfur cluster + 2 Iron (Fe3+) + H2O + Nitrous oxide  (cytosol)
   Genes: none (spontaneous)

71. Fe(III) reduction
   FADH2 + 2 Iron (Fe3+) → FAD + 2 Fe2+ + 2 H+  (cytosol)
   Genes: fre

72. Ferrochelatase, EC 4.99.1.1
   Fe2+ + Protoporphyrin → 2 H+ + Protoheme  (cytosol)
   Genes: hemH

73. ISC [2Fe-2S] Synthesis
   FADH2 + 2 Fe2+ + 2 IscS with bound sulfur + IscU scaffold protein → FAD + 6 H+ + 2 IscS sulfur acceptor protein + IscU with bound [2Fe-2S] cluster  (cytosol)
   Genes: cyaY and iscC and iscU

74. ISC [2Fe-2S] Transfer
   4 H+ + IscU with bound [2Fe-2S] cluster → [2Fe-2S] iron-sulfur cluster + IscU scaffold protein  (cytosol)
   Genes: iscA and iscU

75. SUF [2Fe-2S] Synthesis
   ATP + FADH2 + 2 Fe2+ + H2O + SufBCD scaffold complex + 2 SufSE with bound sulfur → ADP + FAD + 7 H+ + Phosphate + SufBCD with bound [2Fe-2S] cluster + 2 SufSE sulfur acceptor complex  (cytosol)
   Genes: cyaY and sufB and sufC and sufD and sufE and sufS

76. SUF [2Fe-2S] Synthesis II
   ATP + FADH2 + 2 Fe2+ + H2O + SufBCD with bound [2Fe-2S] cluster + 2 SufSE with bound sulfur → ADP + FAD + 7 H+ + Phosphate + SufBCD with two bound [2Fe-2S] clusters + 2 SufSE sulfur acceptor complex  (cytosol)
   Genes: cyaY and sufB and sufC and sufD and sufE and sufS

77. SUF [4Fe-4S] Reduction
   FADH2 + 2 H+ + SufBCD with two bound [2Fe-2S] clusters → FAD + SufBCD with bound [4Fe-4S] cluster  (cytosol)
   Genes: sufB and sufC and sufD

78. SUF [4Fe-4S] Transfer
   4 H+ + SufBCD with bound [4Fe-4S] cluster → [4Fe-4S] iron-sulfur cluster + SufBCD scaffold complex  (cytosol)
   Genes: sufA and sufB and sufC and sufD

79. Lipoate synthase
   [4Fe-4S] iron-sulfur cluster + 2 S-Adenosyl-L-methionine + H+ + NAD+ + Octanoate (protein bound) → [2Fe-2S] iron-sulfur cluster + 2 5'-Deoxyadenosine + 2 Fe2+ + Lipoate (protein bound) + 2 L-Methionine + NADH  (cytosol)
   Genes: lipA

80. 5'-deoxyadenosine nuclosidase
   5'-Deoxyadenosine + H2O → 5'-deoxyribose + Adenine  (cytosol)
   Genes: mtn

81. Sirohydrochlorin ferrochelatase, EC 4.99.1.4
   Fe2+ + Sirohydrochlorin → 3 H+ + Siroheme  (cytosol)
   Genes: cysG

82. SUF [2Fe-2S] regeneration
   [2Fe-1S] desulfurated iron-sulfur cluster + ATP + H2O + SufBCD scaffold complex + SufSE with bound sulfur → ADP + 5 H+ + Phosphate + SufBCD with bound [2Fe-2S] cluster + SufSE sulfur acceptor complex  (cytosol)
   Genes: sufB and sufC and sufD and sufE and sufS

83. SUF [2Fe-2S] Transfer
   4 H+ + SufBCD with bound [2Fe-2S] cluster → [2Fe-2S] iron-sulfur cluster + SufBCD scaffold complex  (cytosol)
   Genes: sufA and sufB and sufC and sufD

84. SUF Cysteine desulfuration
   L-Cysteine + SufSE sulfur acceptor complex → L-Alanine + SufSE with bound sulfur  (cytosol)
   Genes: sufE and sufS

85. 8-amino-7-oxononanoate synthase, EC 2.3.1.47
   L-Alanine + H+ + Pimeloyl-CoA ⇌ 8-Amino-7-oxononanoate + CO2 + CoA  (cytosol)
   Genes: bioF

86. Biotin synthase, EC 2.8.1.6
   S-Adenosyl-L-methionine + Dethiobiotin + Sulfur → Biotin + 5'-Deoxyadenosine + H+ + L-Methionine  (cytosol)
   Genes: bioB

87. MoaD sulfuration (nadh, assumed)
   IscS with bound sulfur + MoaD Protein with bound AMP + NADH → AMP + IscS sulfur acceptor protein + MoaD Protein with thiocarboxylate + NAD+  (cytosol)
   Genes: iscC and moaD

88. Molybdopterin synthase
   Cyclic pyranopterin monophosphate + Copper + 2 MoaD Protein with thiocarboxylate → 5 H+ + 2 MoaD Protein with carboxylate + Molybdopterin  (cytosol)
   Genes: moaD and moaE

89. Molybdopterin synthase sulfurylase
   ATP + H+ + MoaD Protein with carboxylate → MoaD Protein with bound AMP + Diphosphate  (cytosol)
   Genes: moeB

90. Molybdopterin adenylyltransferase, EC 2.7.7.75
   ATP + H+ + Molybdopterin → Adenylated molybdopterin + Diphosphate  (cytosol)
   Genes: mog

91. Bis-molybdenum cofactor synthase
   Molybdenum cofactor + Adenylated molybdopterin → AMP + Bis-molybdenum cofactor + Copper  (cytosol)
   Genes: moeA

92. Bis-molybdopterin guanine dinucleotide synthase (single GDP)
   Bis-molybdenum cofactor + GTP + H+ → Bis-molybdopterin mono-guanine dinucleotide + Diphosphate  (cytosol)
   Genes: mobA or (mobA and mobB)

93. Bis-molybdopterin guanine dinucleotide synthase
   Bis-molybdopterin mono-guanine dinucleotide + GTP + H+ → Bis-molybdopterin guanine dinucleotide + Diphosphate  (cytosol)
   Genes: mobA or (mobA and mobB)

94. Tungsten bispterin cofactor synthase
   Adenylated molybdopterin + Tungsten binding cofactor → AMP + Tungsten bispterin cofactor + Copper  (cytosol)
   Genes: moeA

95. Tungsten bispterin guanine dinucleotide synthase (single GDP)
   Tungsten bispterin cofactor + GTP + H+ → Tungsten bispterin cofactor mono-guanine dinucleotide + Diphosphate  (cytosol)
   Genes: mobA or (mobA and mobB)

96. Tungsten bispterin guanine dinucleotide synthase
   Tungsten bispterin cofactor mono-guanine dinucleotide + GTP + H+ → Tungsten bispterin cofactor guanine dinucleotide + Diphosphate  (cytosol)
   Genes: mobA or (mobA and mobB)

97. Molybdenum cofactor synthase
   2 H+ + Molybdate + Adenylated molybdopterin → AMP + Copper + H2O + Molybdenum cofactor  (cytosol)
   Genes: moeA

98. Molybdopterin cytidine dinucleotide synthase
   CTP + H+ + Molybdenum cofactor → Molybdopterin cytosine dinucleotide + Diphosphate  (cytosol)
   Genes: ygfJ

99. Molybdopterin guanine dinucleotide synthase
   GTP + H+ + Molybdenum cofactor → Molybdopterin guanine dinucleotide + Diphosphate  (cytosol)
   Genes: mobA or (mobA and mobB)

100. Tungsten pterin cofactor synthase
   2 H+ + Adenylated molybdopterin + Tungstate → AMP + Copper + H2O + Tungsten binding cofactor  (cytosol)
   Genes: moeA

101. Thiazole phosphate synthesis
   ATP + L-Cysteine + 1-deoxy-D-xylulose 5-phosphate + L-Tyrosine → 4-Hydroxy-benzyl alcohol + 4-Methyl-5-(2-phosphoethyl)-thiazole + L-Alanine + AMP + CO2 + H2O + H+ + Diphosphate  (cytosol)
   Genes: iscC and thiF and (thiH and thiG) and thiI and thiS

102. Gamma-glutamylcysteine synthetase, EC 6.3.2.2
   ATP + L-Cysteine + L-Glutamate → ADP + Gamma-L-Glutamyl-L-cysteine + H+ + Phosphate  (cytosol)
   Genes: gshA

103. Glutathione synthetase, EC 6.3.2.3
   ATP + Gamma-L-Glutamyl-L-cysteine + Glycine → ADP + Reduced glutathione + H+ + Phosphate  (cytosol)
   Genes: gshB

104. Formaldehyde glutathione ligase (spontaneous), EC 4.4.1.22
   Formaldehyde + Reduced glutathione ⇌ Hydroxymethylglutathione  (cytosol)
   Genes: none (spontaneous)

105. Formaldehyde dehydrogenase, EC 1.1.1.284
   Hydroxymethylglutathione + NAD+ ⇌ S-Formylglutathione + H+ + NADH  (cytosol)
   Genes: frmA

106. S-Formylglutathione hydralase, EC 3.1.2.12
   S-Formylglutathione + H2O → Formate + Reduced glutathione + H+  (cytosol)
   Genes: yeiG or frmB

107. Glutathione oxidoreductase, EC 1.8.1.7
   Oxidized glutathione + H+ + NADPH ⇌ 2 Reduced glutathione + NADP+  (cytosol)
   Genes: gor

108. Glutamyl-tRNA synthetase, EC 6.1.1.17, 6.1.1.24
   ATP + L-Glutamate + TRNA (Glu) → AMP + L-Glutamyl-tRNA(Glu) + Diphosphate  (cytosol)
   Genes: gltX

Subsystem: Cofactor and Prosthetic Group Biosynthesis